Automatic matches of the figure's words to Homo sapiens gene names (unchecked): TECR, TEC, MMP7, PRKCB, RASGRP1, ITK, MMP9, CD44, RHOH, NCF1, ITGAL, MGAM, ITGA4, CXCR4, PRKCE, BTK, RAC2, VCL, VASP, ITGB2, TXK, CTNNB1, NCF4, JAM2, NOX1, FER, UNK, NCF2, MMP13, CD99, PXN, MMP11, MVP, MMP16, CRK, MMP2, CLDN11

Caption: Leukocyte extravasation signaling pathway. For all genes, the absolute LFC was >1 and the FDR was <0.05. (A) Gene expression heat map of genes in the leukocyte extravasation signaling pathway generated by contrasting the challenged and nonchallenged birds within each time and line. The contrasts, listed atop each column, were clustered by similarity on the basis of genes (blue text) that were upregulated (red), that were downregulated (green), and that had no change (gray). Genes that were not DE in any of the comparisons were removed from the graph. This pathway was activated in all contrasts (orange), as predicted by IPA. (B) The leukocyte extravasation signaling pathway in the Fayoumis at 2 dpi. Genes were upregulated (red), downregulated (green), or not DE (gray) in the challenged relative to the nonchallenged chickens. Genes in white were not found in the data set because they were removed during normalization, unrecognized by IPA, or not found in the chicken genome. The shapes of the genes represent their function. The genes within a parent node that were DE in any of the six contrasts are shown individually next to the parental node and are denoted with smaller molecules and labels.
Paper: Novel Mechanisms Revealed in the Trachea Transcriptome of Resistant and Susceptible Chicken Lines following Infection with Newcastle Disease Virus. Melissa S. Deist, et al. Clin Vaccine Immunol. 2017 May;24(5):e00027-17. PMC5424241, FIG 5
Pathway figure: Leukocyte extravasation signaling pathway
